MNXR135017: glycerol-3-phosphate dehydrogenase (menaquinone 7)

Reaction: menaquinone-7 + sn-glycerol 3-phosphate = dihydroxyacetone phosphate + menaquinol-7
Not balanced or not checked.
Compounds:
- menaquinone-7 (MNXM12236; chebi:44245), C46H64O2, charge 0, SMILES CC(C)=CCC/C(C)=C/CC/C(C)=C/CC/C(C)=C/CC/C(C)=C/CC/C(C)=C/CC/C(C)=C/CC1=C(C)C(=O)C2=CC=CC=C2C1=O
- sn-glycerol 3-phosphate (MNXM66; chebi:57597), C3H7O6P, charge -2, SMILES O=P([O-])([O-])OC[C@H](O)CO
- dihydroxyacetone phosphate (MNXM77; chebi:57642), C3H5O6P, charge -2, SMILES O=C(CO)COP(=O)([O-])[O-]
- menaquinol-7 (named as in the source reaction)
EC numbers: 1.1.99.5 (Transferred entry: 1.1.5.3)

The same reaction in each source database:
- ModelSEED rxn05739 (glycerol-3-phosphate dehydrogenase (menaquinone 7); G3PD4): Glycerol-3-phosphate + Menaquinone 7 = Glycerone-phosphate + mql7
